Imipramine (SMP0000625, PW000601)

Organism: Homo sapiens
Category: Drug Metabolism

Description:
Imipramine is a tricyclic antidepressant that exerts its therapeutic effects by inhibiting norepinephrine and serotonin reuptake in the brain. It does so by competing for the same binding site as norepinephrine on the sodium-dependent noradraneline transporter (SLC6A2) and by competing with serotonin for binding to the sodium-dependent serotonin transporter (SLC6A4). This increases the concentrations of both norepinephrine and serotonin in their respective synapses and reverses the state of low concentrations of both neurotransmitters found in depression. Higher concentrations of norepinephrine and serotonin have also been shown to have long-term neuromodulatory effects. Binding of these neurotransmitters to their respective receptors activate adenylate cyclase, which produces cAMP. cAMP activates protein kinase A which activates cAMP-responsive binding protein 1 (CREB-1). CREB-1 enters the nucleus and affects transcription of brain-derived neurotrophic factor (BDNF). BDNF subsequently stimulates neurogenesis, which may contribute to the long-term reversal of depression. Imipramine is metabolized in the liver mostly through N-demethylation by CYP2C19 into desipramine. Desipramine is an active metabolite and also has similar actions to imipramine on norepinephrine and serotonin reuptake.

Reactions:
1. NADH + Oxygen + Imipramine => Water + Formaldehyde + NAD + Desipramine; catalyst: Cytochrome P450 1A2 (CYP1A2), Cytochrome P450 2C19 (CYP2C19), Cytochrome P450 3A4 (CYP3A4); in Endoplasmic Reticulum Membrane
2. Transport: Desipramine [Cytosol] => Desipramine [Extracellular Space]
3. Oxygen + Imipramine + NADPH + Hydrogen Ion => Water + 2-hydroxyimipramine + NADP; catalyst: Cytochrome P450 2D6 (CYP2D6); EC 1.14.14.1; in Endoplasmic Reticulum Membrane
4. 2-hydroxyimipramine => 2-Hydroxy-imipramine glucuronide

Regulation:
Inhibition (-): Desipramine inhibition of Sodium-dependent noradrenaline transporter; Desipramine; Sodium-dependent noradrenaline transporter (SLC6A2) [Cell Membrane]
Inhibition (-): Desipramine inhibition of Sodium-dependent serotonin transporter; Desipramine; Sodium-dependent serotonin transporter (SLC6A4) [Cell Membrane]

Linked pathways:
Desipramine inhibition of Sodium-dependent noradrenaline transporter; Desipramine inhibition of Sodium-dependent serotonin transporter; Desipramine Pathway (SMP0000626)

Proteins:
Cytochrome P450 2D6 (CYP2D6, P10635); Cytochrome P450 1A2 (CYP1A2, P05177); Cytochrome P450 3A4 (CYP3A4, P08684); Cytochrome P450 2C19 (CYP2C19, P33261); Sodium-dependent noradrenaline transporter (SLC6A2, P23975); Sodium-dependent serotonin transporter (SLC6A4, P31645)

Metabolites:
2-Hydroxy-imipramine glucuronide; 2-hydroxyimipramine; Desipramine; Formaldehyde; Hydrogen Ion; Imipramine; NAD; NADH; NADP; NADPH; Oxygen; Water

References:
PMID 15600376, PMID 2008212, PMID 7488042, PMID 9655936, PMID 8452685, PMID 7681602, PMID 7684072, PMID 2574001, PMID 15768052, PMID 21289075, PMID 11950794, PMID 9732415, PMID 10022751, PMID 2575218, PMID 3755823, PMID 3462722, PMID 11181494, PMID 3460094, PMID 3267210